TNFSF9: pathway-derived functional interactions
Reactome functional interaction network. Organism: Homo sapiens.

TNFSF9 is functionally linked, without direction, to [same complex, same reaction, shared input] TNFRSF9.
TNFSF9 is functionally linked, without direction, to [same complex, same reaction] TRAF2.